Pathway figure: Adaptogens on adaptive stress response intracellular signaling pathways (updated from authors’ drawings)
Paper: Evolution of the adaptogenic concept from traditional use to medical systems: Pharmacology of stress‐ and aging‐related diseases. Alexander G. Panossian, et al. Med Res Rev. 2021 Jan;41(1):630-703. PMC7756641, F4
Candidate Homo sapiens genes, from OCR of the figure and alias matching: CD14, PDK1, FOS

Caption: Effects of adaptogens on adaptive stress response intracellular signaling pathways (updated from authors’ drawings). Activation of the PI3K/AKT/mTOR signaling pathway positively regulates cell cycle, proliferation, neural long‐term potentiation (memory cognitive functions and longevity. AC, adenylate cyclase; AMPK, 5' AMP‐activated protein kinase; AP‐1, activator protein 1 transcription factor; CREB, cyclic AMP response element‐binding protein; DAG, diacylglycerol; Fos, Fos proto‐oncogene, AP‐1 transcription factor subunit; FOXOs, forkhead box proteins; IP3, inositol 1,4,5‐trisphosphate; JNK, c‐Jun N‐terminal kinases; MaM‐kinase, Ca2+/calmodulin‐dependent protein kinase II; MAPK–MEK (MAPK/ERK), mitogen‐activated protein kinases; NF‐κB, nuclear factor kappa‐light‐chain‐enhancer of activated B cells; NRF2, nuclear regulatory factor 2; PDE, 3',5'‐cyclic‐AMP phosphodiesterase; PI3K, phosphoinositide 3‐kinase; PIP3, phosphatidylinositol (3,4,5)‐trisphosphate; PIP2, phosphatidylinositol (4,5)‐bisphosphate; PKA, cAMP‐dependent protein kinase; PKB‐Akt, serine/threonine‐specific protein kinase; PKC, protein kinase C; PLC, phospholipase C [Color figure can be viewed at wileyonlinelibrary.com]
